Organism: Homo sapiens
Source: miRTarBase
Content: experimentally tested microRNA to target interactions; genes are those of the organism named

Repressed targets with strong evidence (1):
- ESR1 (estrogen receptor 1): Luciferase reporter assay, Western blotting (site GTAAAACACATACAATGCTTAGCATG); PMID 35655761

Weak evidence from HITS-CLIP, PMID 19536157 (5):
ARMC12 IGF2 MAPK8IP2 TRIP4 TSLIG3B

Weak evidence from HITS-CLIP, PMID 22927820 (1):
- HNRNPU (heterogeneous nuclear ribonucleoprotein U)

Weak evidence from HITS-CLIP, PMID 23313552 (3):
- C8orf17 (chromosome 8 putative open reading frame 17)
- ITPRIPL2 (ITPRIP like 2)
- MMP17 (matrix metallopeptidase 17)

Weak evidence from HITS-CLIP, PMID 23824327 (3):
CHRM3, FOXE1, GTF2F1

Weak evidence from HITS-CLIP, PMID 27418678 (1):
INHBA

Weak evidence from PAR-CLIP, HITS-CLIP, PMID 21572407 (1):
SLC30A7

Weak evidence from PAR-CLIP, PMID 20371350 (4):
LRRC58, ZNF772, PCNA, BTF3L4

Weak evidence from PAR-CLIP, PMID 21572407 (9):
ARL5B, DSTN, FAM217B, NUP43, PTBP3, RNF6, RPS6KA5, SPCS3, ZNF200

Weak evidence from PAR-CLIP, PMID 22012620 (1):
FRK

Weak evidence from PAR-CLIP, PMID 22100165 (2):
PDE6D, TOM1L2

Weak evidence from PAR-CLIP, PMID 23446348 (11):
AGTPBP1, HMGN2, DNTTIP2, SSR1, YOD1, NARS1, TBX20, ZNF691, ZNF226, FERMT2, ARHGAP42

Weak evidence from PAR-CLIP, PMID 23592263 (1):
- CACNA2D3 (calcium voltage-gated channel auxiliary subunit alpha2delta 3)

Weak evidence from PAR-CLIP, PMID 26701625 (3):
ALDOA, H4C5, NFS1

Weak evidence from PAR-CLIP, PMID 27292025 (2):
STK25, TCP1

microRNA: hsa-miR-4728-3p
